MNXR144340: serine-type D-Ala-D-Ala carboxypeptidase

Reaction: N-benzoylglycine (MNXM1577) + (R)-3-phenyllactate (MNXM726662) = Phenyl-lactyl benzoylaminoacetate (MNXM168880) + H2O (WATER)
Not balanced or not checked.
Compounds:
- N-benzoylglycine (MNXM1577; chebi:606565), C9H8NO3, charge -1, SMILES O=C([O-])CNC(=O)C1=CC=CC=C1
- (R)-3-phenyllactate (MNXM726662; chebi:11009), C9H9O3, charge -1, SMILES O=C([O-])[C@H](O)CC1=CC=CC=C1
- Phenyl-lactyl benzoylaminoacetate (MNXM168880; sabiorkM:26428)
- H2O (WATER; mnx:WATER), H2O, charge 0, SMILES [H]O[H]
EC numbers: 3.4.16.4 (serine-type D-Ala-D-Ala carboxypeptidase)

The same reaction in each source database:
- SABIO-RK 11346: H2O + Phenyl-lactyl benzoylaminoacetate = Hippurate + Phenyllactate
